Integrin signaling pathway ( Integrin signaling pathway )

Organism: Homo sapiens
Source: INOH (Pathway Commons 12) MI0028756; GO: integrin-mediated signaling pathway (GO:0007229)

Contains the pathways:
- ERK cascade ( Integrin signaling pathway )
- ERK cascade ( Integrin signaling pathway )

Evidence (PubMed): 15179030, 10446041, 10354709

Steps, following the curated links (steps without a link are placed after those that make their inputs):

Step 1: Binding
Inputs: ECMs [extracellular] + Integrin alpha:Integrin beta [integral component of plasma membrane]
Outputs: ECM proteins:Integrin alpha:Integrin beta [plasma membrane]
Where:
  ECMs: any of COL16A1, COL7A1, COL8A1, COL5A2, COL19A1, SDC3, SDC4, COL18A1, ELN, COL4A5, GPC4, COL9A3, COL15A1, NCAN, COL11A2, HSPG2, LAMC2, AGRN, LAMB3, FN1, COL4A6, COL12A1, GPC1, COL5A1, LUM, COL4A1, COL3A1, COL4A4, COL9A1, COL8A2, TNC, COL2A1, SDC2, COL1A1, SDC1, CD44, DCN, TNXB, SMC3, COL10A1, ACAN, BGN, COL4A2, VCAN, COL4A3, BCAN, COL9A2, COL1A2, COL6A2, KERA, COL6A1, COL11A1
  Integrin alpha:Integrin beta = complex of Integrin beta, Integrin alpha
  Integrin beta: any of ITGB1, ITGB2, ITGB3, ITGB4, ITGB8, ITGB5, ITGB7, ITGB6
  Integrin alpha: any of ITGA10, ITGA11, ITGAE, ITGAD, ITGAM, ITGA7, ITGAX, ITGAL, ITGA4, ITGA8, ITGA2B, ITGA5, ITGAV, ITGA6, ITGA1, ITGA3, ITGA2, ITGA9
  ECM proteins:Integrin alpha:Integrin beta = complex of Integrin alpha:Integrin beta, ECMs
Evidence (PubMed): 10446041, 15179030
Followed by: step 2

Step 2: Binding
Inputs: ECM proteins:Integrin alpha:Integrin beta + ECM proteins:Integrin alpha:Integrin beta
Outputs: ECM proteins:Integrin cluster
Compartment: plasma membrane
Where:
  ECM proteins:Integrin cluster = complex of ECM proteins:Integrin alpha:Integrin beta, ECM proteins:Integrin alpha:Integrin beta
Evidence (PubMed): 15179030, 10446041
Followed by: step 3, step 13

Step 3: Binding
Inputs: Talin [cytosol] + actin filaments [cytosol] + paxillin (PXN) [cytosol] + FAK [cytosol] + vinculin [cytosol] + p130Cas [cytosol] + ECM proteins:Integrin alpha:Integrin beta [plasma membrane]
Outputs: Integrin signaling protein complex {form 1} [plasma membrane]
Where:
  Talin: any of TLN1, TLN2
  actin filaments = complex of actin
  actin: any of ACTB
  FAK: any of PTK2
  vinculin: any of VCL
  p130Cas: any of BCAR1
  Integrin signaling protein complex {form 1} = complex of Talin, FAK, paxillin (PXN), p130Cas, vinculin, actin filaments, ECM proteins:Integrin alpha:Integrin beta
Evidence (PubMed): 15179030, 10446041, 12743027
Followed by: step 4

Step 4: Autophosphorylation
Inputs: FAK
Outputs: FAK_p {phosphorylated at 397}
Compartment: extrinsic component of cytoplasmic side of plasma membrane
Where:
  FAK_p: any of PTK2
Evidence (PubMed): 10446041, 15179030
Followed by: step 5

Step 5: Binding
Inputs: Src family [plasma membrane (intrinsic to internal side of plasmamembrane)] + Integrin signaling protein complex {form 2} [plasma membrane]
Outputs: Integrin signaling protein complex {form 3} [plasma membrane]
Where:
  Src family: any of FYN, SRC, LCK
  Integrin signaling protein complex {form 2} = complex of p130Cas, paxillin (PXN), vinculin, Talin, actin filaments, ECM proteins:Integrin alpha:Integrin beta, FAK_p {phosphorylated at 397}
  Integrin signaling protein complex {form 3} = complex of paxillin (PXN), FAK_p {phosphorylated at 397}, ECM proteins:Integrin alpha:Integrin beta, Talin, p130Cas, vinculin, Src family, actin filaments
Evidence (PubMed): 10446041, 15179030
Followed by: step 11, step 6

Step 6: Phosphorylation
Inputs: p130Cas
Outputs: p130Cas_p {phosphorylated}
Compartment: extrinsic component of cytoplasmic side of plasma membrane
Catalyst: Src family [plasma membrane (intrinsic to internal side of plasmamembrane)]
Where:
  p130Cas_p: any of BCAR1
Evidence (PubMed): 15179030, 10446041
Followed by: step 7

Step 7: Binding
Inputs: p130Cas_p {phosphorylated} [extrinsic component of cytoplasmic side of plasma membrane] + Crk [cytosol]
Outputs: p130Cas:Crk [extrinsic component of cytoplasmic side of plasma membrane]
Where:
  Crk: any of CRK
  p130Cas:Crk = complex of p130Cas_p {phosphorylated}, Crk
Evidence (PubMed): 15179030, 10446041
Followed by: step 8

Step 8: Binding
Inputs: Crk [extrinsic component of cytoplasmic side of plasma membrane] + C3G (RAPGEF1) [cytosol]
Outputs: Crk:C3G [extrinsic component of cytoplasmic side of plasma membrane]
Where:
  Crk:C3G = complex of C3G (RAPGEF1), Crk
Evidence (PubMed): 15179030
Followed by: step 9

Step 9: Gdp-gtp exchange
Inputs: Rap1:GDP
Outputs: Rap1:GTP
Compartment: cytoplasmic side of plasma membrane
Catalyst: C3G (RAPGEF1) [extrinsic component of cytoplasmic side of plasma membrane]
Where:
  Rap1:GDP = complex of Rap1, GDP
  Rap1: any of RAP1A, RAP1B
  Rap1:GTP = complex of GTP, Rap1
Evidence (PubMed): 15179030
Followed by: step 10

Step 10: Activation
Inputs: B-Raf
Outputs: B-Raf
Compartment: cytosol
Regulated by: Rap1:GTP [cytoplasmic side of plasma membrane]
Where:
  B-Raf: any of BRAF
Evidence (PubMed): 15179030

Step 11: Phosphorylation
Inputs: FAK_p {phosphorylated at 397}
Outputs: FAK_p {phosphorylated at 925, phosphorylated at 397}
Compartment: extrinsic component of cytoplasmic side of plasma membrane
Catalyst: Src family [plasma membrane (intrinsic to internal side of plasmamembrane)]
Evidence (PubMed): 10446041, 15179030
Followed by: step 12

Step 12: Binding
Inputs: Grb2:Sos {form 1} [cytosol] + FAK_p {phosphorylated at 925, phosphorylated at 397} [extrinsic component of cytoplasmic side of plasma membrane]
Outputs: FAK:Grb2:Sos [extrinsic component of cytoplasmic side of plasma membrane]
Where:
  Grb2:Sos {form 1} = complex of Grb2, Sos
  Grb2: family of Homo sapiens GRB2; Caenorhabditis elegans sem-5; Drosophila melanogaster drk; Mus musculus Grb2; Xenopus laevis grb2.L
  Sos: family of Homo sapiens SOS1, SOS2; Caenorhabditis elegans sos-1; Drosophila melanogaster Sos
  FAK:Grb2:Sos = complex of FAK_p {phosphorylated at 925, phosphorylated at 397}, Grb2:Sos {form 1}
Evidence (PubMed): 15179030, 10446041
Followed by: step 16

Step 13: Binding
Inputs: Cav-1 [integral component of plasma membrane] + Fyn [plasma membrane (intrinsic to internal side of plasmamembrane)] + Shc [cytosol] + ECM proteins:Integrin alpha:Integrin beta [plasma membrane]
Outputs: ECM proteins:Integrin alpha:Integrin beta:Cav-1:Fyn:Shc [plasma membrane]
Where:
  Cav-1: any of CAV1
  Fyn: any of FYN
  Shc: any of SHC3, SHC1, SHC2
  ECM proteins:Integrin alpha:Integrin beta:Cav-1:Fyn:Shc = complex of Fyn, Shc, ECM proteins:Integrin alpha:Integrin beta, Cav-1
Evidence (PubMed): 9741627, 10446041, 15179030
Followed by: step 14

Step 14: Phosphorylation
Inputs: Shc
Outputs: Shc_p {phosphorylated at 317}
Compartment: extrinsic component of cytoplasmic side of plasma membrane
Catalyst: Fyn [plasma membrane (intrinsic to internal side of plasmamembrane)]
Where:
  Shc_p: any of SHC3, SHC1, SHC2
Evidence (PubMed): 9741627, 10446041, 15179030
Followed by: step 15

Step 15: Binding
Inputs: Grb2:Sos {form 1} [cytosol] + Shc_p {phosphorylated at 317} [extrinsic component of cytoplasmic side of plasma membrane]
Outputs: Shc:Grb2:Sos [extrinsic component of cytoplasmic side of plasma membrane]
Where:
  Shc:Grb2:Sos = complex of Shc_p {phosphorylated at 317}, Grb2:Sos {form 1}
Evidence (PubMed): 9741627, 10446041, 15179030
Followed by: step 16

Step 16: Gdp-gtp exchange
Inputs: Ras:GDP {form 1}
Outputs: Ras:GTP {form 1}
Compartment: cytoplasmic side of plasma membrane
Catalyst: Sos [extrinsic component of cytoplasmic side of plasma membrane]
Where:
  Ras:GDP {form 1} = complex of GDP, Ras
  Ras: family of Homo sapiens KRAS, HRAS, NRAS; Caenorhabditis elegans let-60; Drosophila melanogaster Ras85D
  Ras:GTP {form 1} = complex of Ras, GTP
Evidence (PubMed): 10446041, 15179030
Followed by: step 17

Step 17: Activation
Inputs: RAF1
Outputs: RAF1
Compartment: cytosol
Regulated by: Ras:GTP {form 1} [cytoplasmic side of plasma membrane]
Where:
  RAF1: any of RAF1
Evidence (PubMed): 10446041, 15179030

Step 18: Gdp-gtp exchange
Inputs: Rac1:GDP
Outputs: Rac1:GTP
Compartment: cytoplasmic side of plasma membrane
Catalyst: RhoGEF [extrinsic component of cytoplasmic side of plasma membrane]
Where:
  Rac1:GDP = complex of Rac1, GDP
  Rac1: any of RAC1
  Rac1:GTP = complex of GTP, Rac1
  RhoGEF: any of DOCK7, MCF2, DOCK3, DOCK2, DOCK6, VAV1, DOCK5, ARHGEF6, DOCK8, DOCK1, DOCK10, DOCK4, DOCK9
Evidence (PubMed): 15179030, 10446041

Step 19: Transcription
Template: cyclin D1 gene (IMR_0100839)
Product: cyclin D1 transcript (IGS_0000037) (RNA)
Compartment: nucleus
Evidence (PubMed): 15179030, 10446041

Step 20: Gdp-gtp exchange
Inputs: RhoA:GDP
Outputs: RhoA:GTP
Compartment: cytoplasmic side of plasma membrane
Catalyst: RhoGEF [extrinsic component of cytoplasmic side of plasma membrane]
Where:
  RhoA:GDP = complex of RhoA, GDP
  RhoA: any of RHOA
  RhoA:GTP = complex of GTP, RhoA
Evidence (PubMed): 15179030, 10446041

Step 21: Gdp-gtp exchange
Inputs: Cdc42:GDP
Outputs: Cdc42:GTP
Compartment: cytoplasmic side of plasma membrane
Catalyst: RhoGEF [extrinsic component of cytoplasmic side of plasma membrane]
Where:
  Cdc42:GDP = complex of GDP, Cdc42
  Cdc42: any of CDC42
  Cdc42:GTP = complex of Cdc42, GTP
Evidence (PubMed): 15179030, 10446041

Step 22: Translocation
Inputs: JNK_p [cytosol]
Outputs: JNK_p [nucleus]
Where:
  JNK_p: any of MAPK8, MAPK9, MAPK10
Evidence (PubMed): 15179030, 10446041

Participating genes (sub-pathways included) (129): ACAN, ACTB, AGRN, ARHGEF6, BCAN, BCAR1, BGN, BRAF, CAV1, CD44, CDC42, COL10A1, COL11A1, COL11A2, COL12A1, COL15A1, COL16A1, COL18A1, COL19A1, COL1A1, COL1A2, COL2A1, COL3A1, COL4A1, COL4A2, COL4A3, COL4A4, COL4A5, COL4A6, COL5A1, COL5A2, COL6A1, COL6A2, COL7A1, COL8A1, COL8A2, COL9A1, COL9A2, COL9A3, CRK, DCN, DOCK1, DOCK10, DOCK2, DOCK3, DOCK4, DOCK5, DOCK6, DOCK7, DOCK8, DOCK9, ELN, FN1, FYN, GPC1, GPC4, GRB2, HRAS, HSPG2, IGS_0000037, IMR_0100839, ITGA1, ITGA10, ITGA11, ITGA2, ITGA2B, ITGA3, ITGA4, ITGA5, ITGA6, ITGA7, ITGA8, ITGA9, ITGAD, ITGAE, ITGAL, ITGAM, ITGAV, ITGAX, ITGB1, ITGB2, ITGB3, ITGB4, ITGB5, ITGB6, ITGB7, ITGB8, KERA, KRAS, LAMB3, LAMC2, LCK, LUM, MAP2K1, MAP2K2, MAPK1, MAPK10, MAPK3, MAPK8, MAPK9, MCF2, NCAN, NRAS, PTK2, PXN, RAC1, RAF1, RAP1A, RAP1B, RAPGEF1, RHOA, SDC1, SDC2, SDC3, SDC4, SHC1, SHC2, SHC3, SMC3, SOS1, SOS2, SRC, TLN1, TLN2, TNC, TNXB, VAV1, VCAN, VCL
Drosophila melanogaster genes: Dsor1, Ras85D, Sos, drk, rl
Mus musculus genes: Grb2
Caenorhabditis elegans genes: let-60, mek-2, mpk-1, sem-5, sos-1
Xenopus laevis genes: grb2.L